Reaction: adenosine 3',5'-bisphosphate (MNXM1103458) + Dermatan 6'-sulfate (MNXM737211) = 3'-phosphoadenylyl sulfate (MNXM1104555) + Dermatan (MNXM11340)
Not balanced or not checked.

The same reaction in each source database:
- ModelSEED: 3-phosphoadenylylsulfate + 2 H+ + Dermatan = Adenosine 3-5-bisphosphate + Dermatan 6'-sulfate

Names: 3'-phosphoadenylyl-sulfate:dermatan 6'-sulfotransferase; R07288; N-acetylgalactosamine 4-sulfate 6-O-sulfotransferase
EC numbers: 2.8.2.33 (N-acetylgalactosamine 4-sulfate 6-O-sulfotransferase)
Source identifiers: ModelSEED rxn07228
MetaNetX MNXR135542
